Pathway figure: Notch signaling pathway: composition, structure, and activation
Paper: The dual role of the Notch signaling pathway in digestive system cancers. Dairong Xiang, et al. Eur J Med Res. 2026;31(NA). PMC12918237, F1
Text mining of the figure suggests these Homo sapiens genes: JAG1, JAG2, DLL3, ADAM10, HEY

Caption: Notch signaling pathway: composition, structure, and activation. The Notch signaling pathway mediates intercellular communication through four transmembrane receptors (Notch1–4) and five corresponding ligands (Jag1, Jag2, DLL1, DLL3, and DLL4). Each ligand possesses a unique molecular structure. The binding of a ligand to receptors on the surface of adjacent cells initiates signal transduction, a highly regulated process. This interaction induces a conformational change in the receptor, exposing its extracellular domain, which is subsequently cleaved by the ADAM protease. (Created by biorender.com)
